5-nitro-2-(3-phenylpropylamino)benzoic acid
Bos taurus, Comparative Toxicogenomics Database, MeSH C058176

Effects on cell and tissue processes:
- 5-nitro-2-(3-phenylpropylamino)benzoic acid inhibits the reaction [Thapsigargin results in increased manganese ion transmembrane transport], in Adrenal Medulla, Chromaffin Cells, Cells, Cultured (PMID 12183654)
- 5-nitro-2-(3-phenylpropylamino)benzoic acid inhibits the reaction [[Thapsigargin results in increased manganese ion transmembrane transport] which results in increased uptake of Manganese], in Adrenal Medulla, Chromaffin Cells, Cells, Cultured (PMID 12183654)
